glimepiride
Canis lupus familiaris, Comparative Toxicogenomics Database, MeSH C057619

Effects on cell and tissue processes:
- glimepiride results in decreased regulation of heart rate, in Heart (PMID 12189779)
